hexabromocyclododecane
organism not stated, Comparative Toxicogenomics Database, MeSH C089796

Interactions in context:
- hexabromocyclododecane inhibits the reaction [Triiodothyronine results in increased activity of THRA protein] (PMID 20967578)
- hexabromocyclododecane inhibits the reaction [Triiodothyronine results in increased activity of THRB protein] (PMID 20967578)
